Pathway: protein pupylation
Organism: Kocuria rhizophila (strain ATCC 9341 / DSM 348 / NBRC 103217 / DC2201)

Class: Protein modification

Member: Pup--protein ligase, gene pafA (KRH_13850), UniProt B2GIN9, EC 6.3.1.19
  ATP + [prokaryotic ubiquitin-like protein]-L-glutamate + [protein]-L-lysine = ADP + phosphate + N(6)-([prokaryotic ubiquitin-like protein]-gamma-L-glutamyl)-[protein]-L-lysine.
  Function: Catalyzes the covalent attachment of the prokaryotic ubiquitin-like protein modifier Pup to the proteasomal substrate proteins, thereby targeting them for proteasomal degradation. This tagging system is termed pupylation. The ligation reaction involves the side-chain carboxylate of the C-terminal glutamate of Pup and the side-chain amino group of a substrate lysine.
  Evidence for the pathway: by sequence model
